# ERF3 regulon

Organism: Arabidopsis thaliana
Source: AGRIS AtRegNet

Targets (3):
- GXM3 (AT1G09610), glucuronoxylan 4-O-methyltransferase-like protein (DUF579): direct, Taylor-Teeples et al. 2014, PMID 25533953
- IRX9 (AT2G37090), Nucleotide-diphospho-sugar transferases superfamily protein: direct, Taylor-Teeples et al. 2014, PMID 25533953
- IRX6 (AT5G15630), COBRA-like extracellular glycosyl-phosphatidyl inositol-anchored protein family: direct, Taylor-Teeples et al. 2014, PMID 25533953

Regulator gene: AT1G50640, ethylene responsive element binding factor 3
